MNXR169815: phenylacetaldehyde oxime monooxygenase

Reaction: reduced [NADPH--hemoprotein reductase] (MNXM1090405) + (E)-phenylacetaldehyde oxime (MNXM1108058) + O2 (MNXM735438) = oxidized [NADPH--hemoprotein reductase] (MNXM1090406) + (R)-mandelonitrile (MNXM1106179) + 2 H2O (WATER)
Not balanced or not checked.
Compounds:
- reduced [NADPH--hemoprotein reductase] (MNXM1090405; rheaG:11964)
- (E)-phenylacetaldehyde oxime (MNXM1108058; chebi:47793), C8H9NO, charge 0, SMILES O/N=C/CC1=CC=CC=C1
- O2 (MNXM735438; chebi:15379), O2, charge 0, SMILES O=O
- oxidized [NADPH--hemoprotein reductase] (MNXM1090406; rheaG:11965)
- (R)-mandelonitrile (MNXM1106179; chebi:18450), C8H7NO, charge 0, SMILES N#C[C@H](O)C1=CC=CC=C1
- H2O (WATER; mnx:WATER), H2O, charge 0, SMILES [H]O[H]
EC numbers: 1.14.14.44 (phenylacetaldehyde oxime monooxygenase)

The same reaction in each source database:
- Rhea 52156: (E)-phenylacetaldehyde oxime + reduced [NADPH--hemoprotein reductase] + O2 = (R)-mandelonitrile + oxidized [NADPH--hemoprotein reductase] + 2 H2O + H(+)
